Pathogenic Leptospires Limit Dendritic Cell Activation Through Avoidance of TLR4 and TRIF Signaling
Pathogenic Leptospires Limit Dendritic Cell Activation Through Avoidance of TLR4 and TRIF Signaling. Julie Cagliero, et al. Front Immunol. 2022;13:911778. PMC9258186, F7

Schematic proposed model of mouse and human DCs activation upon stimulation with virulent compared to avirulent pathogenic strains of leptospires. Simplified model to explain the differential activation profiles in mouse (BM-DC, light blue frame) and human (MO-DCs, transparent frame) dendritic cells upon stimulation with leptospires. Saprophytic and avirulent strains of leptospires (green box) trigger a strong activation of mouse DCs since they activate 3 pathways: the murine (m)TLR4/MyD88, the endosomal mTLR4/TRIF, and the mTLR2/MyD88 pathways, all converging to the central NF-κB transcription factor, important for upregulation of activation markers (CD40) and cytokines production. In contrast, the virulent leptospires (red box) only stimulate 2 pathways in mouse DCs: the mTLR4/MyD88 and mTLR2/MyD88 pathways. The escape from the mTLR4/TRIF pathway by virulent leptospires (also evidenced in macrophages ()) is depicted (grey capped line). Hence, the upregulation in CD40 and cytokines by virulent strains is lowered compared to avirulent strains. Finally, since leptospires are not recognized by the human (h)TLR4 (, ) (grey capped line), leptospires would activate the human DC mainly through the hTLR2/MyD88 pathway, which could explain both the low activation of DC by leptospires and the lack of differences between virulent and avirulent strains.
